Stress-mediated impairment of insulin signaling
Chronic Stress, Diabetes, and Cardiovascular Disease: Epidemiologic Evidence, Pathogenetic Insights, and Therapeutic Strategies. Alexander Muacevic, et al. Cureus. 2026 Jan 22;18(1). PMC12924779, F3

Psychological distress leads to stimulation of the HPA axis, which inhibits IRS-1 and PI-3 kinase, interrupting the insulin-signaling pathway. Psychological distress also stimulates the sympathetic nervous system, stimulating the renin-angiotensin-aldosterone system. These mechanisms collectively inhibit the movement of GLUT-4 to the surface membranes of muscle and fat cells, thereby impeding insulin-mediated glucose uptake, creating a milieu of insulin resistance and metabolic dysregulationHPA: hypothalamic-pituitary-adrenal; IRS-1: insulin receptor substrate 1; PI3-K: phosphatidylinositol 3 kinase; RAAS: renin-angiotensin-aldosterone; GLUT-4: glucose transporter-4Image credit: This is an original image created by the author Mahri HatamovaSource: [41,48,61-63]

Automatic matches of the figure's words to Homo sapiens gene names (unchecked): SLC2A4, H3P3, AKT1, AKT2, AKT3, HPSE, IRS1, PIK3CA, PIK3CB, PIK3CD, PIK3CG, PIK3R3, PIK3R4, PIK3R5, PIK3R6, PIK3R1, PIK3R2
